Regulon: HrcA regulon
Organism: Arthrobacter sp. FB24
Source: RegPrecise 3
Regulator type: Transcription factor
Regulation mode: repressor
Size: 7 genes in 4 operons
Method: comparative genomics reconstruction; positions are relative to the first gene's start codon
Biological process: Heat shock response
Effector: Heat shock
Regulator family: HrcA
Regulator locus tag: Arth_2236
Regulog: HrcA - Micrococcineae

Regulated operons:
- groS-groL. Sites: CTGGCACTCGCCTTGACCGAGTGCTAA at -185 (score 6.8); TTAGCACTCTCCCTAGGAGGGTGCTAA at -138 (score 6.8). Genes: groS (Arth_2887): Heat shock protein 60 family co-chaperone GroES; groL (Arth_2886): Heat shock protein 60 family chaperone GroEL.
- hrcA-dnaJ-rsmE. Site: TTAGCACTTAGACATGTCGAGTGCTAA at -95 (score 6.3). Genes: hrcA (Arth_2236): Heat shock response transcriptional regulator HrcA, HrcA family; dnaJ (Arth_2235): Chaperone protein DnaJ; rsmE (Arth_2234): 16S ribosomal RNA methyltransferase.
- groL2. Sites: CTTGCACTCTCCCCGGGGGAGTGCTAA at -244 (score 6.7); TTAGCACTCCCACGGACTGACTGCTAA at -209 (score 6.3). Genes: groL2 (Arth_0779): Heat shock protein 60 family chaperone GroEL.
- COG2331. Site: TTAGCACTCAGGCCCTGCGACTGCTAA at -112 (score 6.4). Genes: COG2331 (Arth_2866): Conserved hypothetical protein.
